10 reactions in ModelSEED biochemistry, ordered through shared intermediates.

1. trans-5-O-(4-coumaroyl)-D-quinate,NADPH:oxygen oxidoreductase (3'-hydorxylating) (rxn03016): NADPH + O2 + H+ + p-Coumaroyl quinic acid => H2O + NADP + Chlorogenate. EC 1.14.13.36
2. Caffeoyl-CoA:quinate O-(3,4-dihydroxycinnamoyl)transferase (rxn01429): Quinate + Caffeoyl-CoA <=> CoA + Chlorogenate. EC 2.3.1.133, 2.3.1.99, 3.1.2.-
3. p-coumaroyl-CoA:quinate hydroxycinnamoyltransferase (rxn05136): CoA + p-Coumaroyl quinic acid => 4-Coumaroyl-CoA + Quinate. EC 2.3.1.133
4. 4-Coumaroyl-CoA:shikimate O-(hydroxycinnamoyl)transferase (rxn01743): 4-Coumaroyl-CoA + Shikimate <=> CoA + 4-Coumaroylshikimate. EC 2.3.1.133
5. RXN-2581.c (rxn23801): NADPH + O2 + H+ + 4-Coumaroylshikimate => H2O + NADP + caffeoylshikimate. EC 1.14.13.36
6. RXN-2621.c (rxn23803): CoA + caffeoylshikimate <=> Caffeoyl-CoA + Shikimate. EC 3.1.2.-
7. S-Adenosyl-L-methionine:caffeoyl-CoA 3-O-methyltransferase (rxn01426): S-Adenosyl-L-methionine + Caffeoyl-CoA <=> S-Adenosyl-homocysteine + H+ + Feruloyl-CoA. EC 2.1.1.104
8. unnamed reaction (rxn42024): CoA => 4-Coumaroyl-CoA + Quinate. EC 2.3.1.133
9. unnamed reaction (rxn43938): O2 + p-Coumaroyl quinic acid + Reduced flavin <=> H2O + H+ + Chlorogenate + Flavin
10. unnamed reaction (rxn44848): O2 + 4-Coumaroylshikimate + Reduced flavin <=> H2O + H+ + Flavin + caffeoylshikimate

Name of this MetaCyc pathway: chlorogenic acid biosynthesis I
Classes: Lignin Biosynthesis; Cinnamate Biosynthesis; Cell Structure Biosynthesis; Phenylpropanoid Derivative Biosynthesis; Secondary Metabolite Biosynthesis
Contained in: phenylpropanoid biosynthesis; Secondary Cell Wall; Plant Cell Structures
Contains: chlorogenic acid biosynthesis II